A biosynthetic gene cluster
Organism: Streptomyces caelestis (NCBI taxon 36816)
Biosynthetic class: NRPS, Type I
Locus: GQ844764.1, positions 5268-32621
Annotation: completeness unknown, quality questionable.

Genes, in cluster order
- ADB92556.1 (341 aa, + strand): Ccr1. predicted role: resistance
- ADB92557.1 (484 aa, - strand): CcbIH
- ADB92558.1 (256 aa, - strand): CcbJ. predicted role: biosynthetic, additional
- ADB92559.1 (437 aa, - strand): Ccb1. predicted role: biosynthetic, additional; domains Condensation
- ADB92560.1 (185 aa, + strand): CcbK. predicted role: biosynthetic, additional
- ADB92561.1 (436 aa, - strand): CcbL. predicted role: biosynthetic, additional
- ADB92562.1 (325 aa, - strand): CcbM. predicted role: biosynthetic, additional; domain order NAD_binding_4
- ADB92563.1 (202 aa, - strand): CcbN
- ADB92564.1 (427 aa, - strand): CcbZ. predicted role: biosynthetic, additional; domain order PP-binding
- ADB92565.1 (416 aa, - strand): CcbF. predicted role: biosynthetic, additional; domain order Aminotran_1_2
- ADB92566.1 (274 aa, + strand): CcbE. predicted role: biosynthetic, additional; domains PIG-L
- ADB92567.1 (355 aa, - strand): CcbD
- ADB92568.1 (505 aa, + strand): CcbC. predicted role: biosynthetic, additional; domain order AMP-binding
- ADB92569.1 (323 aa, - strand): CcbP
- ADB92570.1 (232 aa, - strand): CcbO. predicted role: biosynthetic, additional; domains NTP_transf_3
- ADB92571.1 (386 aa, - strand): CcbS. predicted role: biosynthetic, additional; domain order Aminotran_1_2
- ADB92572.1 (222 aa, - strand): CcbR
- ADB92573.1 (385 aa, - strand): CcbQ
- ADB92574.1 (435 aa, - strand): CcbT. predicted role: biosynthetic, additional; domains Glycos_transf_1
- ADB92575.1 (237 aa, - strand): CcbV
- ADB92576.1 (548 aa, + strand): Ccb2. predicted role: biosynthetic, additional; domain order AMP-binding
- ADB92577.1 (455 aa, + strand): Ccb3. predicted role: biosynthetic, additional; domains SalSyn
- ADB92578.1 (369 aa, + strand): Ccb4. predicted role: biosynthetic, additional
- ADB92579.1 (351 aa, + strand): Ccb5. predicted role: biosynthetic, additional; domain order PKS_ER

References: PMID 25741696

This cluster makes celesticetin (MIBiG BGC0001225).

Compounds
- celesticetin: C24H36N2O9S, 528.2142 Da; SMILES COC(C)C(NC(=O)[C@@H]1CCCN1C)[C@H]1O[C@H](SCCOC(=O)C2=CC=CC=C2O)[C@H](O)[C@@H](O)[C@H]1O; bioactivity: antibacterial; database ids npatlas:NPA017050, pubchem:20054860